Relations of Homo sapiens TEX13A in Comparative Toxicogenomics Database, through Pathway Commons

TEX13A is affected by (+)-catechin [PMID 24763279]; benzo[a]pyrene [PMID 27901495]; formaldehyde [PMID 27905399]; sodium arsenite [PMID 29301061]; valproic acid [PMID 29154799].